Organism: Listeria innocua serovar 6a (strain ATCC BAA-680 / CLIP 11262)

Sub-pathway: isopentenyl diphosphate from 1-deoxy-D-xylulose 5-phosphate
Step 1 of 6: 1-deoxy-D-xylulose 5-phosphate reductoisomerase, gene dxr (lin1354), UniProt Q92C37, EC 1.1.1.267
  1-deoxy-D-xylulose 5-phosphate + NADPH + H(+) => 2-C-methyl-D-erythritol 4-phosphate + NADP(+) [RHEA:13717]
  Cofactors: Mg(2+), Mn(2+)
  Function: Catalyzes the NADPH-dependent rearrangement and reduction of 1-deoxy-D-xylulose-5-phosphate (DXP) to 2-C-methyl-D-erythritol 4-phosphate (MEP).
  Evidence for the pathway: by sequence model
Step 2 of 6: 2-C-methyl-D-erythritol 4-phosphate cytidylyltransferase, gene ispD (lin0267), UniProt Q92F40, EC 2.7.7.60
  2-C-methyl-D-erythritol 4-phosphate + CTP + H(+) = 4-CDP-2-C-methyl-D-erythritol + diphosphate [RHEA:13429]
Step 3 of 6: 4-diphosphocytidyl-2-C-methyl-D-erythritol kinase, gene ispE (lin0229), UniProt Q92F77, EC 2.7.1.148
  4-CDP-2-C-methyl-D-erythritol + ATP = 4-CDP-2-C-methyl-D-erythritol 2-phosphate + ADP + H(+) [RHEA:18437]
  Function: Catalyzes the phosphorylation of the position 2 hydroxy group of 4-diphosphocytidyl-2C-methyl-D-erythritol.
  Evidence for the pathway: by sequence model
Step 4 of 6: 2-C-methyl-D-erythritol 2,4-cyclodiphosphate synthase, gene ispF (lin0268), UniProt Q92F39, EC 4.6.1.12
  4-CDP-2-C-methyl-D-erythritol 2-phosphate = 2-C-methyl-D-erythritol 2,4-cyclic diphosphate + CMP [RHEA:23864]
  Cofactors: a divalent metal cation
  Function: Involved in the biosynthesis of isopentenyl diphosphate (IPP) and dimethylallyl diphosphate (DMAPP), two major building blocks of isoprenoid compounds. Catalyzes the conversion of 4-diphosphocytidyl-2-C-methyl-D-erythritol 2-phosphate (CDP-ME2P) to 2-C-methyl-D-erythritol 2,4-cyclodiphosphate (ME-CPP) with a corresponding release of cytidine 5-monophosphate (CMP).
  Evidence for the pathway: by sequence model

Pathway: isopentenyl diphosphate biosynthesis via DXP pathway (isoprenoid biosynthesis) in Listeria innocua serovar 6a (strain ATCC BAA-680 / CLIP 11262).
